A KEGG ortholog group

Pathways
* Cytoskeleton in muscle cells (map04820)

Diseases
* Hypertrophic cardiomyopathy (H00292)
* Dilated cardiomyopathy (H00294)
* Nemaline myopathy (H00698)
* Restrictive cardiomyopathy (H01219)
* Congenital myopathy (H01810)

Functional classification
* KEGG Orthology (KO) > Brite Hierarchies > Protein families: signaling and cellular processes > Cytoskeleton proteins
* Cytoskeleton proteins > Eukaryotic cytoskeleton proteins > Actin filaments / Microfilaments > Actin-binding proteins > Cross-linking proteins

Name of this ortholog: myopalladin
KEGG ortholog K22028
Symbol: MYPN

Genes in model organisms
* Homo sapiens (human): MYPN
* Mus musculus (house mouse): Mypn
* Rattus norvegicus (rat): Mypn
* Danio rerio (zebrafish): mypn

Cross-references
* GO: 0051371

References
* Bang ML et al. Myopalladin, a novel 145-kilodalton sarcomeric protein with multiple roles in Z-disc and I-band protein assemblies. J Cell Biol 153:413-27 (2001) doi:10.1083/jcb.153.2.413
